One subsystem of Recon3D, a genome-scale metabolic model of Homo sapiens: 65 reactions and 91 genes.

reaction | equation | compartment | EC | gene rule | PMID
HMR 8395 | Phosphoethanolaminyl-trimannosyl-glucosaminyl-acylphosphatidylinositol (H6') + Phosphatidylethanolamine (homo sapiens) -> 1,2-Diacylglycerol-Ld-Pe-Pool + (phosphoethanolaminyl-mannosyl),(phosphoethanolaminyl)-dimannosyl-glucosaminyl-acylphosphatidylinositol (H7') | endoplasmic reticulum | - | PIGF or PIGG | -
HMR 8399 | (phosphoethanolaminyl-mannosyl),(phosphoethanolaminyl)-dimannosyl-glucosaminyl-acylphosphatidylinositol (H7') + Phosphatidylethanolamine (homo sapiens) -> 1,2-Diacylglycerol-Ld-Pe-Pool + Glycophosphatidylinositol (GPI) anchor precursor (3-(phosphoethanolaminyl-mannosyl)-glucosaminyl-acylphosphatidylinositol) (H8) | endoplasmic reticulum | - | PIGN | -
HMR 8397 | Phosphoethanolaminyl-trimannosyl-glucosaminyl-acylphosphatidylinositol (H6') + Phosphatidylethanolamine (homo sapiens) -> 1,2-Diacylglycerol-Ld-Pe-Pool + (phosphoethanolaminyl-dimannosyl),(phosphoethanolaminyl)-mannosyl-glucosaminyl-acylphosphatidylinositol (H7) | endoplasmic reticulum | - | PIGN | -
1D-myo-inositol-3-phosphate lyase (isomerizing) | D-Glucose 6-phosphate -> 1D-myo-Inositol 3-phosphate | cytosol | 5.5.1.4 | ISYNA1 | -
1D-myo-Inositol 3-phosphate phosphohydrolase | H2O + 1D-myo-Inositol 3-phosphate -> Myo-Inositol + Phosphate | cytosol | 3.1.3.25 | IMPA1 or IMPA2 | -
Myo-Inositol:oxygen oxidoreductase | Myo-Inositol + O2 -> D-Glucuronate + H2O + H+ | cytosol | 1.13.99.1 | MIOX | -
Myo Inositol 1 phosphate synthase | D-Glucose 6-phosphate -> 1D-myo-Inositol 1-phosphate | cytosol | 5.5.1.4 | ISYNA1 | -
Myo-inositol 1-phosphatase | H2O + 1D-myo-Inositol 1-phosphate -> Myo-Inositol + Phosphate | cytosol | 3.1.3.25 | IMPA1 or IMPA2 or MTMR1 or MTMR2 | -
5-diphosphoinositol-1,2,3,4,6-pentakisphosphate diphosphohydrolase, nuclear | H2O + 5 Diphosphoinositol pentakisphosphate -> H+ + Myo-Inositol hexakisphosphate + Phosphate | nucleus | 3.6.1.52 | IP6K2 or IP6K1 or IP6K2 or IP6K2 or IP6K1 or IP6K2 or IP6K3 or IP6K2 or IP6K2 | -
D-myo-Inositol 1,3,4,5-tetrakisphosphate 5-phosphohydrolase | H2O + 1D myo Inositol 1 3 4 5 tetrakisphosphate -> 1D-myo-Inositol 1,3,4-trisphosphate + Phosphate | cytosol | - | INPP5D or SYNJ1 or INPPL1 or INPP5J or SYNJ1 or INPP5J or INPP5B or INPP5E or INPP5A | -
Inositol-1,3,4-trisphosphate 4-phosphatase | H2O + 1D-myo-Inositol 1,3,4-trisphosphate -> 1D-myo-Inositol 1,3-bisphosphate + Phosphate | cytosol | 3.1.3.66 | - | -
Inositol-1,3-bisphosphate 3-phosphatase | H2O + 1D-myo-Inositol 1,3-bisphosphate -> 1D-myo-Inositol 1-phosphate + Phosphate | cytosol | 3.1.3.64 | - | -
D-myo-Inositol 1,3,4-trisphosphate 1-phosphohydrolase | H2O + 1D-myo-Inositol 1,3,4-trisphosphate -> 1D-myo-Inositol 3,4-bisphosphate + Phosphate | cytosol | 3.1.3.57 | INPP1 | -
D-myo-Inositol-3,4-bisphosphate 4-phosphohydrolase | H2O + 1D-myo-Inositol 3,4-bisphosphate -> 1D-myo-Inositol 3-phosphate + Phosphate | cytosol | 3.1.3.66 | INPP4A or INPP4A or INPP4B | -
Inositol-tetrakisphosphate 1-kinase | ATP + 1D-myo-Inositol 1,3,4-trisphosphate -> ADP + H+ + 1D myo Inositol 1 3 4 5 tetrakisphosphate | cytosol | - | ITPK1 | -
D-myo-Inositol 1,3,4,5-tetrakisphosphate 3-phosphohydrolase | H2O + 1D myo Inositol 1 3 4 5 tetrakisphosphate -> 1D myo Inositol 1 4 5 trisphosphate + Phosphate | cytosol | - | MINPP1 | -
Inositol-1,4,5-trisphosphate 3-kinase | ATP + 1D myo Inositol 1 4 5 trisphosphate -> ADP + H+ + 1D myo Inositol 1 3 4 5 tetrakisphosphate | cytosol | - | ITPKA or ITPKC or ITPKB | -
D-myo-Inositol-1,4,5-trisphosphate 5-phosphohydrolase | H2O + 1D myo Inositol 1 4 5 trisphosphate -> 1D-myo-Inositol 1,4-bisphosphate + Phosphate | cytosol | - | INPP5D or SYNJ1 or INPPL1 or INPP5J or SYNJ1 or INPP5J or INPP5B or INPP5E or INPP5A | -
D-myo-Inositol-1,4-bisphosphate 1-phosphohydrolase | H2O + 1D-myo-Inositol 1,4-bisphosphate -> 1D-myo-Inositol 4-phosphate + Phosphate | cytosol | 3.1.3.57 | INPP1 | -
1D-myo-Inositol 4-phosphate phosphohydrolase | H2O + 1D-myo-Inositol 4-phosphate -> Myo-Inositol + Phosphate | cytosol | 3.1.3.25 | IMPA1 or IMPA2 | -
Inositol-1,4-bisphosphate 4-phosphatase | H2O + 1D-myo-Inositol 1,4-bisphosphate -> 1D-myo-Inositol 1-phosphate + Phosphate | cytosol | - | - | -
Phosphatidylinositol 3-phosphate 4-kinase, nuclear | ATP + 1-Phosphatidyl-1D-myo-inositol 3-phosphate (Homo sapiens) -> ADP + H+ + Phosphatidylinositol-3,4-bisphosphate (Homo sapiens) | nucleus | - | - | -
Phosphatidylinositol 3,4-bisphosphate 5-kinase, nuclear | ATP + Phosphatidylinositol-3,4-bisphosphate (Homo sapiens) -> ADP + H+ + Phosphatidylinositol-3,4,5-trisphosphate (Homo sapiens) | nucleus | - | - | -
Phosphatidylinositol-3,4,5-trisphosphate 3-phosphatase, nuclear | H2O + Phosphatidylinositol-3,4,5-trisphosphate (Homo sapiens) -> Phosphatidylinositol 4,5-bisphosphate (Homo sapiens) + Phosphate | nucleus | - | PTEN | -
Phosphatidylinositol 4,5-bisphosphate 3-kinase, nuclear | ATP + Phosphatidylinositol 4,5-bisphosphate (Homo sapiens) -> ADP + H+ + Phosphatidylinositol-3,4,5-trisphosphate (Homo sapiens) | nucleus | - | - | -
Phosphatidylinositol-3,4,5-trisphosphate 5-phosphatase, nuclear | H2O + Phosphatidylinositol-3,4,5-trisphosphate (Homo sapiens) -> Phosphatidylinositol-3,4-bisphosphate (Homo sapiens) + Phosphate | nucleus | - | - | -
Phosphatidylinositol-3,4-bisphosphate 3-phosphatase, nuclear | H2O + Phosphatidylinositol-3,4-bisphosphate (Homo sapiens) -> 1-Phosphatidyl-1D-myo-inositol 4-phosphate (Homo sapiens) + Phosphate | nucleus | - | - | -
Phosphatidylinositol 4-phosphate 3-kinase, nuclear | ATP + 1-Phosphatidyl-1D-myo-inositol 4-phosphate (Homo sapiens) -> ADP + H+ + Phosphatidylinositol-3,4-bisphosphate (Homo sapiens) | nucleus | - | - | -
Phosphatidylinositol-3,4-bisphosphate 4-phosphatase, nuclear | H2O + Phosphatidylinositol-3,4-bisphosphate (Homo sapiens) -> 1-Phosphatidyl-1D-myo-inositol 3-phosphate (Homo sapiens) + Phosphate | nucleus | - | - | -
Phosphatidylinositol-3-phosphate 3-phosphatase, nuclear | H2O + 1-Phosphatidyl-1D-myo-inositol 3-phosphate (Homo sapiens) -> Phosphatidylinositol (homo sapiens) + Phosphate | nucleus | - | - | -
Phosphatidylinositol 4-kinase, nuclear | ATP + Phosphatidylinositol (homo sapiens) -> ADP + H+ + 1-Phosphatidyl-1D-myo-inositol 4-phosphate (Homo sapiens) | nucleus | - | - | -
Phosphatidylinositol 4-phosphate phospholipase C, nucleus | H2O + 1-Phosphatidyl-1D-myo-inositol 4-phosphate (Homo sapiens) -> Diacylglycerol (homo sapiens) + H+ + 1D-myo-Inositol 1,4-bisphosphate | nucleus | - | PLCB1 or PLCB1 | -
Phosphatidylinositol 4-phosphate 5-kinase, nuclear | ATP + 1-Phosphatidyl-1D-myo-inositol 4-phosphate (Homo sapiens) -> ADP + H+ + Phosphatidylinositol 4,5-bisphosphate (Homo sapiens) | nucleus | - | - | -
Phosphatidylinositol-4,5-bisphosphate 5-phosphatase, nuclear | H2O + Phosphatidylinositol 4,5-bisphosphate (Homo sapiens) -> 1-Phosphatidyl-1D-myo-inositol 4-phosphate (Homo sapiens) + Phosphate | nucleus | - | - | -
Phosphatidylinositol 5-kinase, nuclear | ATP + Phosphatidylinositol (homo sapiens) -> ADP + H+ + 1-Phosphatidyl-1D-myo-inositol 5-phosphate (Homo sapiens) | nucleus | - | - | -
Phosphatidylinositol-5-phosphate 4-kinase, nuclear | ATP + 1-Phosphatidyl-1D-myo-inositol 5-phosphate (Homo sapiens) -> ADP + H+ + Phosphatidylinositol 4,5-bisphosphate (Homo sapiens) | nucleus | - | - | -
Phosphatidylinositol phospholipase C, nucleus | H2O + Phosphatidylinositol (homo sapiens) -> Diacylglycerol (homo sapiens) + H+ + 1D-myo-Inositol 1-phosphate | nucleus | - | PLCB1 or PLCB1 | -
Phosphatidylinositol 3-kinase, nuclear | ATP + Phosphatidylinositol (homo sapiens) -> ADP + H+ + 1-Phosphatidyl-1D-myo-inositol 3-phosphate (Homo sapiens) | nucleus | - | - | -
Phosphatidylinositol 3,4-bisphosphate 5-kinase | ATP + Phosphatidylinositol-3,4-bisphosphate (Homo sapiens) -> ADP + H+ + Phosphatidylinositol-3,4,5-trisphosphate (Homo sapiens) | cytosol | - | PIP5K1A or PIP5K1C or PIP5K1B | -
Phosphatidylinositol-3,4,5-trisphosphate 5-phosphatase | H2O + Phosphatidylinositol-3,4,5-trisphosphate (Homo sapiens) -> Phosphatidylinositol-3,4-bisphosphate (Homo sapiens) + Phosphate | cytosol | - | INPP5B or INPP5J or INPP5D or INPPL1 or SYNJ2 or INPP5E or SYNJ1 or INPP5J or SYNJ1 or INPP5A | -
1-Phosphatidyl-1D-Myo-Inositol-3, 4-Bisphosphate 4-Phosphohydrolase | H2O + Phosphatidylinositol-3,4-bisphosphate (Homo sapiens) -> 1-Phosphatidyl-1D-myo-inositol 3-phosphate (Homo sapiens) + Phosphate | cytosol | - | INPP4A or INPP4B | -
Phosphatidylinositol 3-phosphate 4-kinase | ATP + 1-Phosphatidyl-1D-myo-inositol 3-phosphate (Homo sapiens) -> ADP + H+ + Phosphatidylinositol-3,4-bisphosphate (Homo sapiens) | cytosol | - | PI4K2A or PI4KA or PIP5K1A or PIP5K1C or PIP5K1B or PI4KB | -
Phosphatidylinositol-3, 4, 5-Trisphosphate 3-Phosphatase | H2O + Phosphatidylinositol-3,4-bisphosphate (Homo sapiens) -> 1-Phosphatidyl-1D-myo-inositol 4-phosphate (Homo sapiens) + Phosphate | cytosol | - | TPTE2 or PTEN | -
Phosphatidylinositol 4-phosphate phospholipase C | H2O + 1-Phosphatidyl-1D-myo-inositol 4-phosphate (Homo sapiens) -> Diacylglycerol (homo sapiens) + H+ + 1D-myo-Inositol 1,4-bisphosphate | cytosol | - | PLCB1 or PLCE1 or PLCH2 or PLCD3 or PLCZ1 or PLCH1 or PLCL1 or PLCB3 or PLCD1 or PLCXD2 or PLCB4 or PLCB1 or PLCG1 or PLCG1 or PLCG2 or PLCB2 or PLCB4 or PLCD4 | -
Phosphatidylinositol 4-phosphate 3-kinase | ATP + 1-Phosphatidyl-1D-myo-inositol 4-phosphate (Homo sapiens) -> ADP + H+ + Phosphatidylinositol-3,4-bisphosphate (Homo sapiens) | cytosol | - | (PIK3CB and PIK3R1) or (PIK3R2 and PIK3CA) or (PIK3CD and PIK3R2) or PIK3C2B or PIK3C2A or (PIK3CD and PIK3R3) or (PIK3CD and PIK3R1) or (PIK3CB and PIK3R3) or (PIK3R1 and PIK3CA) or PIK3C2G or (PIK3CB and PIK3R1) or (PIK3R2 and PIK3CB) or (PIK3R5 and PIK3CG) or (PIK3CD and PIK3R1) or (PIK3R1 and PIK3CD) or (PIK3CA and PIK3R3) or (PIK3CA and PIK3R1) or (HCST and PIK3CG) or (PIK3R1 and PIK3CB) or (PIK3CA and PIK3R1) | -
Phosphatidylinositol-4-phosphate 4-phosphatase | H2O + 1-Phosphatidyl-1D-myo-inositol 4-phosphate (Homo sapiens) -> Phosphatidylinositol (homo sapiens) + Phosphate | cytosol | - | - | -
Phosphatidylinositol phospholipase C | H2O + Phosphatidylinositol (homo sapiens) -> Diacylglycerol (homo sapiens) + H+ + 1D-myo-Inositol 1-phosphate | cytosol | - | PLCB1 or PLCG2 or PLCH1 or PLCD3 or PLCZ1 or PLCD4 or PLCH2 or PLCG1 or PLCE1 or PLCXD2 or PLCB4 or PLCB3 or PLCG1 or PLCL1 or PLCB4 or PLCB2 or PLCB1 or PLCD1 | -
Phosphatidylinositol 3-kinase | ATP + Phosphatidylinositol (homo sapiens) -> ADP + H+ + 1-Phosphatidyl-1D-myo-inositol 3-phosphate (Homo sapiens) | cytosol | - | (PIK3R1 and PIK3CB) or (PIK3R5 and PIK3CG) or (PIK3CA and PIK3R1) or (PIK3CD and PIK3R1) or PIK3C2B or PIK3C2A or (PIK3CD and PIK3R2) or (PIK3R1 and PIK3CD) or (PIK3R2 and PIK3CB) or (PIK3CA and PIK3R1) or PIK3C2G or (PIK3CA and PIK3R3) or (PIK3CB and PIK3R1) or (HCST and PIK3CG) or (PIK3CB and PIK3R3) or (PIK3CD and PIK3R1) or (PIK3R2 and PIK3CA) or PIK3C3 or (PIK3CD and PIK3R3) or (PIK3CB and PIK3R1) or (PIK3R1 and PIK3CA) | -
Phosphatidylinositol 3-phosphate 5-kinase | ATP + 1-Phosphatidyl-1D-myo-inositol 3-phosphate (Homo sapiens) -> ADP + H+ + Phosphatidylinositol-3,5-bisphosphate (Homo sapiens) | cytosol | - | PIP5K1A or PIP5K1C or PIP5K1B | -
HMR 6545 | H2O + Phosphatidylinositol-3,5-bisphosphate (Homo sapiens) -> 1-Phosphatidyl-1D-myo-inositol 3-phosphate (Homo sapiens) + Phosphate | cytosol | - | MTMR7 or PHPT1 or MTMR1 or MTMR2 or MTMR8 or TNS2 or NT5DC3 or FIG4 or PLPPR5 or NT5C or SGPP1 or CTDSPL2 or PTPRQ or MTMR6 or DUSP11 or PTPDC1 or PLPP7 or SGPP2 or MTMR14 or INPPL1 or PMPCA or INPP5F or NT5M or PLPP6 or SACM1L or MDP1 | -
1-Phosphatidylinositol-4-Phosphate 5-Kinase | ATP + Phosphatidylinositol-3,5-bisphosphate (Homo sapiens) -> ADP + H+ + Phosphatidylinositol-3,4,5-trisphosphate (Homo sapiens) | cytosol | - | PIP5K1B or PIP5K1A or PIP5KL1 or PIP5K1C | -
Phosphatidylinositol-3, 4, 5-Trisphosphate 3-Phosphatase | H2O + Phosphatidylinositol-3,4,5-trisphosphate (Homo sapiens) -> Phosphatidylinositol-3,5-bisphosphate (Homo sapiens) + Phosphate | cytosol | - | TPTE2 or PTEN | -
Phosphatidylinositol-3,4,5-trisphosphate 3-phosphatase | H2O + Phosphatidylinositol-3,4,5-trisphosphate (Homo sapiens) -> Phosphatidylinositol 4,5-bisphosphate (Homo sapiens) + Phosphate | cytosol | - | PTEN | -
Phosphatidylinositol 4,5-bisphosphate 3-kinase | ATP + Phosphatidylinositol 4,5-bisphosphate (Homo sapiens) -> ADP + H+ + Phosphatidylinositol-3,4,5-trisphosphate (Homo sapiens) | cytosol | - | (PIK3CB and PIK3R1) or (PIK3CD and PIK3R3) or (PIK3R2 and PIK3CA) or (PIK3CD and PIK3R1) or (PIK3CD and PIK3R1) or (PIK3CB and PIK3R1) or (PIK3R2 and PIK3CB) or (PIK3R1 and PIK3CA) or (HCST and PIK3CG) or (PIK3R5 and PIK3CG) or (PIK3R1 and PIK3CD) or (PIK3CA and PIK3R1) or (PIK3CA and PIK3R3) or (PIK3CA and PIK3R1) or (PIK3CB and PIK3R3) or (PIK3CD and PIK3R2) or (PIK3R1 and PIK3CB) | -
Phosphatidylinositol-4,5-bisphosphate 5-phosphatase | H2O + Phosphatidylinositol 4,5-bisphosphate (Homo sapiens) -> 1-Phosphatidyl-1D-myo-inositol 4-phosphate (Homo sapiens) + Phosphate | cytosol | - | SYNJ1 or INPP5E or OCRL or SYNJ2 or SYNJ1 or OCRL or INPP5B | -
Phosphatidylinositol-4,5-bisphosphate 4-phosphatase | H2O + Phosphatidylinositol 4,5-bisphosphate (Homo sapiens) -> 1-Phosphatidyl-1D-myo-inositol 5-phosphate (Homo sapiens) + Phosphate | cytosol | - | - | -
Phosphatidylinositol-3, 4, 5-Trisphosphate 3-Phosphatase | H2O + 1-Phosphatidyl-1D-myo-inositol 5-phosphate (Homo sapiens) -> Phosphatidylinositol (homo sapiens) + Phosphate | cytosol | - | TPTE2 or PTEN | -
Phosphatidylinositol 5-kinase | ATP + Phosphatidylinositol (homo sapiens) -> ADP + H+ + 1-Phosphatidyl-1D-myo-inositol 5-phosphate (Homo sapiens) | cytosol | - | PIP5K1A or PIP5K1C or PIP5K1B | -
Phosphatidylinositol-5-phosphate 3-kinase | ATP + 1-Phosphatidyl-1D-myo-inositol 5-phosphate (Homo sapiens) -> ADP + H+ + Phosphatidylinositol-3,5-bisphosphate (Homo sapiens) | cytosol | - | (PIK3R1 and PIK3CB) or (PIK3R5 and PIK3CG) or (PIK3R1 and PIK3CA) or (PIK3CD and PIK3R1) or PIK3C2B or PIK3C2A or (PIK3CD and PIK3R2) or (PIK3R1 and PIK3CD) or (PIK3R2 and PIK3CB) or (PIK3CA and PIK3R1) or PIK3C2G or (PIK3CA and PIK3R3) or (PIK3CB and PIK3R1) or (HCST and PIK3CG) or (PIK3CB and PIK3R3) or (PIK3CD and PIK3R1) or (PIK3R2 and PIK3CA) or PIK3C3 or (PIK3CD and PIK3R3) or (PIK3CB and PIK3R1) or (PIK3CA and PIK3R1) | -
Phosphatidylinositol-5-phosphate 4-kinase | ATP + 1-Phosphatidyl-1D-myo-inositol 5-phosphate (Homo sapiens) -> ADP + H+ + Phosphatidylinositol 4,5-bisphosphate (Homo sapiens) | cytosol | - | PI4KA or PI4K2A or PI4KB | -
Phosphatidylinositol 4,5-bisphosphate phospholipase C | H2O + Phosphatidylinositol 4,5-bisphosphate (Homo sapiens) -> Diacylglycerol (homo sapiens) + H+ + 1D myo Inositol 1 4 5 trisphosphate | cytosol | - | PLCB1 or PLCG2 or PLCH2 or PLCD3 or PLCZ1 or PLCD4 or PLCB2 or PLCG1 or PLCE1 or PLCD1 or PLCB4 or PLCB3 or PLCG1 or PLCL1 or PLCB4 or PLCXD2 or PLCB1 or PLCH1 | -
5 diphosphoinositol 1 2 3 4 6 pentakisphosphate diphosphohydrolase | H2O + 5 Diphosphoinositol pentakisphosphate -> H+ + Myo-Inositol hexakisphosphate + Phosphate | cytosol | 3.6.1.52 | IP6K3 or IP6K1 or IP6K1 | -
5 diphosphoinositol 1 2 3 4 6 pentakisphosphate synthase | ATP + Myo-Inositol hexakisphosphate -> ADP + 5 Diphosphoinositol pentakisphosphate | cytosol | 2.7.4.21 | IP6K2 or PPIP5K2 or IP6K3 or PPIP5K1 or IP6K1 | -
Phosphatidylinositol-3, 4, 5-Trisphosphate 3-Phosphatase | H2O + 1-Phosphatidyl-1D-myo-inositol 5-phosphate (Homo sapiens) -> Phosphatidylinositol (homo sapiens) + Phosphate | golgi apparatus | - | TPTE2 or PTEN | -
1-Phosphatidylinositol-4-Phosphate 5-Kinase | ATP + Phosphatidylinositol (homo sapiens) -> ADP + H+ + 1-Phosphatidyl-1D-myo-inositol 5-phosphate (Homo sapiens) | golgi apparatus | - | PIP5K1B or PIP5K1A or PIP5KL1 or PIP5K1C | -

Subsystem: Inositol phosphate metabolism